# 4-[(4-fluoro-2-methyl-1H-indol-5-yl)oxy]-6-methoxy-7-[3-(1-pyrrolidinyl)propoxy]quinazoline
Type: chemical
Organism: Homo sapiens
Identifier: CHEBI:94782

Targets:
4-[(4-fluoro-2-methyl-1H-indol-5-yl)oxy]-6-methoxy-7-[3-(1-pyrrolidinyl)propoxy]quinazoline (chemical) down-regulates KDR by chemical inhibition. Other